Organism: Homo sapiens
Source: DisGeNet, disease

Members (3):
DRD4, MECP2, MRTFB

Category: Child Development Disorders, Pervasive